MNXR120293: reaction in the MetaNetX namespace

Reaction: an apicidin F-[acp] (MNXM148167) + H(+) (MNXM1) = Apicidin F (MNXM148945) + a soluble [acyl-carrier protein] (MNXM740695)
Mass and charge balanced.
Compounds:
- an apicidin F-[acp] (MNXM148167; metacycM:CPD-17990), C49H67N8O15PS*2, charge -2, SMILES [*]N[C@@H](COP(=O)([O-])OCC(C)(C)[C@@H](O)C(=O)NCCC(=O)NCCSC(=O)[C@H](CCCCCC(=O)[O-])NC(=O)[C@H]1CCCCN1C(=O)[C@H](CC1=CC=CC=C1)NC(=O)[C@@H](N)CC1=CN(OC)C2=CC=CC=C12)C([*])=O
- H(+) (MNXM1; mnx:PROTON), H, charge 1, SMILES [H+]
- Apicidin F (MNXM148945; chebi:205282), C35H43N5O7, charge 0, SMILES CON1C=C(C[C@@H]2NC(=O)[C@H](CCCCCC(=O)O)NC(=O)[C@H]3CCCCN3C(=O)[C@H](CC3=CC=CC=C3)NC2=O)C2=C1C=CC=C2
- a soluble [acyl-carrier protein] (MNXM740695; metacycM:ACP), C14H25N3O8PS*2, charge -1, SMILES [*]N[C@@H](COP(=O)([O-])OCC(C)(C)[C@@H](O)C(=O)NCCC(=O)NCCS)C([*])=O
EC numbers: 6.3.2

The same reaction in each source database:
- MetaCyc RXN-16686: an apicidin F-[acp] => apicidin F + a soluble [acyl-carrier protein]
